EC 1.11.1.12: phospholipid-hydroperoxide glutathione peroxidase (BRENDA) (part 1 of 3)
Reaction: 2 glutathione +
Synonyms: AC-PHGPx, Bi-PHGPx, class 4 GPx, CsGPx1, CsGPx2, CsGPx3, CsGPx4, DMPHGPx, glutathione peroxidase 4, glutathione peroxidase-4, glutathione-dependent phospholipid peroxidase, GPX, GPx-4, GPX3, GPx4, GPx41, GPx4A, GPx4B, GPXhs2, GPXle1, hydroperoxide glutathione peroxidase, Hyr1, Hyr1/YIR037W, McPHGPx, More, non-selenocysteine PHGPx, NPGPx, nPHGPx, OsPHGPx, peroxidation-inhibiting protein, peroxidation-inhibiting protein: peroxidase, glutathione (phospholipid hydroperoxide-reducing), PHGPX, phospholipid glutathione peroxidase, phospholipid hydroperoxide glutathione peroxidase, phospholipid hydroperoxide glutathione peroxidase A, phospholipid hydroperoxide glutathione peroxidase B, phospholipid hydroperoxide glutathione peroxidase-4, phospholipid-hydroperoxide glutathione peroxidase, phospholipid-hydroperoxide glutathione peroxidases, selenium-dependent glutathione peroxidase type-4, seleno GPx, selenoperoxidase, selenoprotein P, sperm nucleus-specific glutathione peroxidase, type-4 glutathione peroxidase, VcPHGPx
MetaCyc pathways: alpha-linolenate metabolites biosynthesis; arachidonate metabolites biosynthesis; di-homo-gamma-linolenate metabolites biosynthesis; docosahexaenoate metabolites biosynthesis; glutathione-peroxide redox reactions; icosapentaenoate metabolites biosynthesis; linoleate metabolites biosynthesis; lipoxin biosynthesis; peptido-conjugates in tissue regeneration biosynthesis; protectin biosynthesis; resolvin D biosynthesis
KEGG pathways: Arachidonic acid metabolism; Glutathione metabolism

Ursini, F.; Maiorini, M.; Gregolin, C. The selenoenzyme phospholipid hydroperoxide glutathione peroxidase (1985), Biochim. Biophys. Acta, 839, 62-70.
Organisms: Sus scrofa
Reaction and mechanism: 2 glutathione + a hydroperoxy-fatty-acyl-[lipid] = glutathione disulfide + a hydroxy-fatty-acyl-[lipid] + H2O (tert-uni ping-pong mechanism)
Substrates and products: glutathione + cardiolipin -> ?; glutathione + cumene hydroperoxide -> ?; glutathione + dilinoleoyl phosphatidylcholine hydroperoxide -> ? (and derivatives of dilinoyl phosphatidylcholine hydroperoxide); glutathione + H2O2 -> ?; glutathione + L-alpha-phosphatidylcholine hydroperoxide -> ?; glutathione + linoleic acid hydroperoxide -> ?; glutathione + lipid hydroperoxide -> glutathione disulfide + lipid + H2O; glutathione + phosphatidic acid hydroperoxide -> ?; glutathione + phosphatidylethanolamine hydroperoxide -> ?; glutathione + phosphatidylserine hydroperoxide -> ?
Metals and ions: Se (Se in selenol form); Se (1 g-atom Se per mol protein)
Activators (+): Triton X-100
Inhibitors (-): iodoacetate
Specific activity: 195.1 µmol/min/mg (purified enzyme)
Localisation: interfacial character of the enzyme
Source tissue: heart
Subunits: monomer (1 * 23000, SDS-PAGE); monomer (1 * 20000, SDS-PAGE)
Molecular weight: 20000 Da (1 * 20000, SDS-PAGE); 23000 Da (gel filtration)
pH optimum: 7.6 (assay at)

Maiorino, M.; Roveri, A.; Gregolin, C.; Ursini, F. Different effects of Triton X-100, deoxycholate, and fatty acids on the kinetics of glutathione peroxidase and phospholipid hydroperoxide glutathione peroxidase (1986), Arch. Biochem. Biophys., 251, 600-605.
Organisms: Sus scrofa
Reaction and mechanism: 2 glutathione + a hydroperoxy-fatty-acyl-[lipid] = glutathione disulfide + a hydroxy-fatty-acyl-[lipid] + H2O (ping-pong mechanism)
Natural substrates and products: glutathione + lipid hydroperoxide -> glutathione disulfide + lipid + H2O (enzyme reduces amphiphilic peroxides, possibly at the water-lipid interface)
Substrates and products: glutathione + cumene hydroperoxide -> ?; glutathione + H2O2 -> ?; glutathione + L-alpha-phosphatidylcholine hydroperoxide -> ?; glutathione + linoleic acid hydroperoxide -> ?; glutathione + lipid hydroperoxide -> glutathione disulfide + lipid + H2O
Activators (+): Triton X-100
Inhibitors (-): deoxycholate; unsaturated fatty acids
Source tissue: heart

Panfili, E.; Sandri, G.; Ernster, L. Distribution of glutathione peroxidases and glutathione reductase in rat brain mitochondria (1991), FEBS Lett., 290, 35-37.
Organisms: Rattus norvegicus
Localisation: mitochondrion (inner membrane)
Source tissue: brain
Purification: partially

Maiorino, M.; Gregolin, C.; Ursini, F. Phospholipid hydroperoxide glutathione peroxidase (1990), Methods Enzymol., 186, 448-457.
Organisms: Bos taurus, Canis lupus familiaris, Rattus norvegicus, Sus scrofa
Reaction and mechanism: 2 glutathione + a hydroperoxy-fatty-acyl-[lipid] = glutathione disulfide + a hydroxy-fatty-acyl-[lipid] + H2O (ping-pong mechanism with formation of ternary complexes) [Sus scrofa]
Natural substrates and products: glutathione + lipid hydroperoxide -> glutathione disulfide + lipid + H2O (protection of biomembranes against oxidative damage) [Rattus norvegicus, Sus scrofa, Bos taurus, Canis lupus familiaris]; enzyme inhibits lipid peroxidation, which is induced by Fe3+-triethylenetetramine complex, NADPH and ascorbate in presence of glutathione, therefore a physiological amount of alpha-tocopherol, vitamin E, is necessary in the membranes [Rattus norvegicus, Sus scrofa, Bos taurus, Canis lupus familiaris]
Substrates and products: glutathione + cholesterol hydroperoxides -> ? [Rattus norvegicus, Sus scrofa, Bos taurus, Canis lupus familiaris]; glutathione + fatty acid hydroperoxides -> ? [Sus scrofa]; glutathione + H2O2 -> ? [Rattus norvegicus, Sus scrofa, Bos taurus, Canis lupus familiaris]; glutathione + lipid hydroperoxide -> glutathione disulfide + lipid + H2O [Rattus norvegicus, Bos taurus, Canis lupus familiaris]; glutathione + lipid hydroperoxide -> glutathione disulfide + lipid + H2O (wide specificity for lipid hydroperoxides) [Sus scrofa]; glutathione + lipid hydroperoxide -> glutathione disulfide + lipid + H2O (the oxidized active site of the enzyme can also be reduced by mercaptoethanol) [Sus scrofa]; glutathione + phospholipid hydroperoxides -> ? [Rattus norvegicus, Sus scrofa, Bos taurus]; glutathione + tert-butyl hydroperoxide -> ? [Rattus norvegicus, Sus scrofa, Bos taurus, Canis lupus familiaris]; reduces hydroxyperoxide derivatives of phospholipids into alcohol derivatives [Rattus norvegicus, Sus scrofa, Bos taurus, Canis lupus familiaris]
Metals and ions: Se (enzyme contains a selenocysteine residue at the active site) [Rattus norvegicus, Sus scrofa, Bos taurus, Canis lupus familiaris]
Specific activity: 0.0062 µmol/min/mg [Rattus norvegicus]; 310.1 µmol/min/mg (purified enzyme) [Sus scrofa]
Localisation: cytosol [Rattus norvegicus, Sus scrofa]; microsome [Rattus norvegicus, Sus scrofa, Bos taurus, Canis lupus familiaris]
Source tissue: brain [Rattus norvegicus, Sus scrofa, Bos taurus, Canis lupus familiaris]; heart [Rattus norvegicus, Sus scrofa, Bos taurus]; kidney [Rattus norvegicus, Sus scrofa, Bos taurus, Canis lupus familiaris]; liver [Rattus norvegicus, Sus scrofa, Bos taurus, Canis lupus familiaris]; lung [Rattus norvegicus]; muscle [Rattus norvegicus]; spermatozoon [Rattus norvegicus, Bos taurus]; testis [Rattus norvegicus]
Subunits: monomer [Rattus norvegicus, Bos taurus, Canis lupus familiaris]; monomer (1 * 20000, SDS-PAGE) [Sus scrofa]
Molecular weight: 20000 Da [Rattus norvegicus, Sus scrofa, Bos taurus, Canis lupus familiaris]
pH optimum: 7.4 (assay at) [Rattus norvegicus, Sus scrofa, Bos taurus, Canis lupus familiaris]
Temperature optimum: 37 °C (assay at) [Rattus norvegicus, Sus scrofa]
Storage: -20°C, 10% glycerol, stable for several months [Sus scrofa]

Ursini, F.; Maiorino, M.; Valente, M.; Ferri, L.; Gregolin, C. Purification from pig liver of a protein which protects liposomes and biomembranes from peroxidative degradation and exhibits glutathione peroxidase activity on phosphatidylcholine hydroperoxides (1982), Biochim. Biophys. Acta, 710, 197-211.
Organisms: Sus scrofa
Natural substrates and products: glutathione + lipid hydroperoxide -> glutathione disulfide + lipid + H2O (protection of biomembranes against oxidative damage); enzyme inhibits lipid peroxidation, which is induced by Fe3+-triethylenetetramine complex, NADPH and ascorbate in presence of glutathione, therefore a physiological amount of alpha-tocopherol, vitamin E, is necessary in the membranes
Substrates and products: glutathione + cumene hydroperoxide -> ?; glutathione + L-alpha-phosphatidylcholine hydroperoxide -> ?; glutathione + lipid hydroperoxide -> glutathione disulfide + lipid + H2O; glutathione + tert-butyl hydroperoxide -> ?
Specific activity: 0.9 µmol/min/mg (substrate tert-butyl hydroperoxide); 2.2 µmol/min/mg (substrate phosphatidylcholine); 3.8 µmol/min/mg (substrate cumene hydroperoxide); 107 µmol/min/mg (purified enzyme)
Source tissue: heart; liver
Subunits: monomer (1 * 20000, SDS-PAGE)
Molecular weight: 20000 Da (gel filtration)
Thermal stability: 65 °C (complete loss of activity after 5 min)

Maiorino, M.; Ursini, F.; Leonelli, M.; Finato, N.; Gregolin, C. A pig heart peroxidation inhibiting protein with glutathione peroxidase activity on phospholipid hydroperoxides (1982), Biochem. Int., 5, 575-581.
Organisms: Sus scrofa
Substrates and products: glutathione + lipid hydroperoxide -> glutathione disulfide + lipid + H2O
Source tissue: heart

Thomas, J.P.; Geiger, P.G.; Maiorino, M.; Ursini, F.; Girotti, A.W. Enzymatic reduction of phospholipid and cholesterol hydroperoxides in artificial bilayers and lipoproteins (1990), Biochim. Biophys. Acta, 1045, 252-260.
Organisms: Sus scrofa
Natural substrates and products: glutathione + lipid hydroperoxide -> glutathione disulfide + lipid + H2O (role in cellular detoxification of a wide variety of lipid hydroperoxides in membranes and internalized lipoproteins); enzyme inhibits lipid peroxidation, which is induced by Fe3+-triethylenetetramine complex, NADPH and ascorbate in presence of glutathione, therefore a physiological amount of alpha-tocopherol, vitamin E, is necessary in the membranes
Substrates and products: glutathione + cholesterol hydroperoxides -> ?; glutathione + lipid hydroperoxide => glutathione disulfide + lipid + H2O
Metals and ions: Se
Source tissue: heart

Zhang, L.; Maiorini, M.; Roveri, A.; Ursini, F. Phospholipid hydroperoxide glutathione peroxidase: specific activity in tissues of rats of different age and comparison with other glutathione peroxidases (1989), Biochim. Biophys. Acta, 1006, 140-143.
Organisms: Rattus norvegicus
Substrates and products: glutathione + cumene hydroperoxide -> ?; glutathione + H2O2 -> ?; glutathione + L-alpha-phosphatidylcholine hydroperoxide -> ?; glutathione + lipid hydroperoxide -> glutathione disulfide + lipid + H2O; glutathione + phospholipid hydroperoxides -> ?
Specific activity: activity distribution in rat tissues
Localisation: microsome
Source tissue: brain; heart; kidney; liver; lung; muscle

Avsian-Kretchmer, O.; Eshdat, Y.; Gueta-Dahan, Y.; Ben-Hayyim, G. Regulation of stress-induced phospholipid hydroperoxide glutathione peroxidase expression in citrus (1999), Planta, 209, 469-477.
Organisms: Citrus sinensis
Protein: Shamouti orange, encoding gene csa
Natural substrates and products: glutathione + lipid hydroperoxide -> glutathione disulfide + lipid + H2O
Substrates and products: glutathione + tert-butyl hydroperoxide -> ?
Source tissue: callus (ovular callus, salt-sensitive and adapted salt-tolerant cell lines)
Thermal stability: heat stress at 37°C leads to increase in RNA transcript level in salt-sensitive cell line and slightly also in salt-tolerant cell line, exposure to 4°C had no effect
Names used: salt-sensitive cell line is inducible by abscisic acid and 10fold by NaCl 0.2 M, salt-tolerant cell line is not

Saito, Y.; Hayashi, T.; Tanaka, A.; Watanabe, Y.; Suzuki, M.; Saito, E.; Takahashi, K. Selenoprotein P in human plasma as an extracellular phospholipid hydroperoxide glutathione peroxidase. Isolation and enzymatic characterization of human selenoprotein P (1999), J. Biol. Chem., 274, 2866-2871.
Organisms: Homo sapiens
Reaction and mechanism: 2 glutathione + a hydroperoxy-fatty-acyl-[lipid] = glutathione disulfide + a hydroxy-fatty-acyl-[lipid] + H2O (tert-uni ping-pong mechanism)
Natural substrates and products: glutathione + lipid hydroperoxide -> glutathione disulfide + lipid + H2O (protection of biomembranes against oxidative damage)
Substrates and products: glutathione + 1-palmitoyl-2-(13-hydroperoxy-cis-9,trans-11-octadecadienoyl)-3-phosphatidylcholine -> ?; glutathione + H2O2 -> ? (no activity); glutathione + lipid hydroperoxide -> glutathione disulfide + lipid + H2O (dithiothreitol, 2-mercaptoethanol, cysteine and homocysteine also serve as reducing agents); glutathione + tert-butyl hydroperoxide -> ? (no activity)
Metals and ions: Se (10 selenocysteines per protein molecule)
Activators (+): deoxycholate (activity is slightly enhanced, but is enhanced by 50% together with Triton X-100); Triton X-100
Specific activity: 2.03 µmol/min/mg (addition of Triton X-100 and deoxycholate)
Localisation: extracellular localisation
Source tissue: plasma (extracellular localisation)
Subunits: monomer (1 * 66000, SDS-PAGE)
Molecular weight: 66000 Da (1 * 66000, SDS-PAGE); 69000 Da (native PAGE)
pH optimum: 8 (assay at)
Temperature optimum: 37 °C (assay at)
Names used: selenoprotein P

Avery, A.M.; Avery, S.V. Saccharomyces cerevisiae expresses three phospholipid hydroperoxide glutathione peroxidases (2001), J. Biol. Chem., 276, 33730-33735.
Organisms: Saccharomyces cerevisiae
Protein: genes GPX1, GPX2 and GPX3
Natural substrates and products: glutathione + lipid hydroperoxide -> glutathione disulfide + lipid + H2O (protection of biomembranes against oxidative damage)
Substrates and products: glutathione + lipid hydroperoxide -> glutathione disulfide + lipid + H2O
Variants: deletion mutants of gpx1delta, gpx2delta and gpx3delta showing diminished enzyme activity, triple mutant gpx1delta/gpx2delta/gpx3delta has almost no remaining activity
Stability: alpha-tocopherol stabilizes triple mutant against H2O2 and unsaturated linolenate
Cloning: the triple deletion mutant gpx1delta/gpx2delta/gpx3delta is not growing with medium containing unsaturated linolenate; wild-type enzyme gpx1, gpx2, gpx3 and mutants, expression in Escherichia coli
Purification: wild-type and mutant proteins

Wilkinson, S.R.; Meyer, D.J.; Kelly, J.M. Biochemical characterization of a trypanosome enzyme with glutathione-dependent peroxidase activity (2000), Biochem. J., 352, 755-761.
Organisms: Trypanosoma cruzi
Protein: American trypanosome
Substrates and products: glutathione + cumene hydroperoxide -> ?; glutathione + H2O2 -> ?; glutathione + L-alpha-phosphatidylcholine hydroperoxide -> ?; glutathione + linoleic acid hydroperoxide -> ?; glutathione + lipid hydroperoxide -> glutathione disulfide + lipid + H2O; glutathione + tert-butyl hydroperoxide -> ?
KM: 0.00058 mM for linoleic acid hydroperoxide (recombinant enzyme); 0.00074 mM for L-alpha-phosphatidylcholine hydroperoxide (recombinant enzyme); 0.0017 mM for cumene hydroperoxide (recombinant enzyme); 0.0056 mM for tert-butyl hydroperoxide (recombinant enzyme)
Cloning: His-tagged protein termed TcGPX1, expression in Escherichia coli
Purification: recombinant enzyme from Escherichia coli

Lam, K.W.; Wang, L.; Hong, B.S.; Treble, D. Purification of phospholipid hydroperoxide glutathione peroxidase from bovine retina (1993), Curr. Eye Res., 12, 9-15.
Organisms: Bos taurus
Substrates and products: glutathione + cumene hydroperoxide -> ? (no activity); glutathione + H2O2 -> ? (no activity); glutathione + lipid hydroperoxide -> glutathione disulfide + lipid + H2O; glutathione + phospholipid hydroperoxide <=> oxidized glutathione + phospholipid + H2O; glutathione + phospholipid hydroperoxides -> ?
Metals and ions: Se
Inhibitors (-): alpha-tocopherol (complete inhibition of glutathione oxidation)
Ki: 0.019 mM for alpha-tocopherol
KM: 0.011 mM for phospholipid hydroperoxide; 1.37 mM for glutathione
Specific activity: 7 µmol/min/mg (purified enzyme)
Localisation: particle-bound (high-salt extract from retina)
Source tissue: retina
Subunits: monomer (1 * 6000, about, retina enzyme, SDS-PAGE)
Molecular weight: 6000 Da (below, retina enzyme, gel filtration)

Tramer, F.; Micali, F.; Sandri, G.; Bertoni, A.; Lenzi, A.; Gandini, L.; Panfili, E. Enzymatic and immunochemical evaluation of phospholipid hydroperoxide glutathione peroxidase (PHGPx) in testes and epididymal spermatozoa of rats of different ages (2002), Int. J. Androl., 25, 72-83.
Organisms: Rattus norvegicus
Metals and ions: Se
Specific activity: activity is age-dependent
Localisation: cytosol; microsome
Source tissue: spermatozoon (epididymal, hormone regulated appearance); testis (hormone regulated appearance)
Subunits: monomer (1 * 18300-20000, recombinant and wild-type, SDS-PAGE)
Molecular weight: 18300 Da (recombinant enzyme, glutathione-S-transferase-tag cut off, SDS-PAGE)
Cloning: spermatozoa enzyme, expression in Escherichia coli as glutathione-S-transferase fusion protein
Purification: partially from testis and to homogenity from sperm as recombinant enzyme expressed in Escherichia coli and as wild-type enzyme

Chambers, S.J.; Lambert, N.; Williamson, G. Purification of a cytosolic enzyme from human liver with phospholipid hydroperoxide glutathione peroxidase activity (1994), Int. J. Biochem., 26, 1279-1286.
Organisms: Homo sapiens
Natural substrates and products: glutathione + lipid hydroperoxide -> glutathione disulfide + lipid + H2O (protection of biomembranes against oxidative damage); enzyme inhibits lipid peroxidation, which is induced by Fe3+-triethylenetetramine complex, NADPH and ascorbate in presence of glutathione, therefore a physiological amount of alpha-tocopherol, vitamin E, is necessary in the membranes; enzyme inhibits peroxidation of microsomes
Substrates and products: glutathione + (beta-(13-hydroperoxy-cis-9,trans-11-octadecadienoyl)-gamma-palmitoyl)-L-alpha-phosphatidylcholine -> ?; glutathione + 1-palmitoyl-2-(13-hydroperoxy-cis-9,trans-11-octadecadienoyl)-3-phosphatidylcholine -> ?; glutathione + cumene hydroperoxide -> ?; glutathione + H2O2 -> ?; glutathione + linoleic acid hydroperoxide -> ?; glutathione + lipid hydroperoxide -> glutathione disulfide + lipid + H2O
Metals and ions: Se
Inhibitors (-): deoxycholate (in reaction with cumene hydroperoxide and linoleic acid hydroperoxide)
kcat: 91 s-1 for (beta-(13-hydroperoxy-cis-9,trans-11-octadecadienoyl)-gamma-palmitoyl)-L-alpha-phosphatidylcholine
Specific activity: 0.009 µmol/min/mg; 160 µmol/min/mg (purified enzyme, substrate linoleic acid hydroperoxide); 190 µmol/min/mg (purified enzyme, substrate cumene hydroperoxide); 210 µmol/min/mg (purified enzyme, substrate H2O2); 336 µmol/min/mg (purified enzyme, substrate (beta-(13-hydroperoxy-cis-9,trans-11-octadecadienoyl)-gamma-palmitoyl)-L-alpha-phosphatidylcholine)
Localisation: cytosol
Source tissue: liver
Molecular weight: 16100 Da (gel filtration)
pH optimum: 7.6 (assay at)
Temperature optimum: 37 °C (assay at)
Storage: -40°C, about 30% loss of activity during 1 freeze-thaw-cycle; 4°C, loss of 10% activity in 1 week

Schnurr, K.; Borchert, A.; Gerth, C.; Anton, M.; Kuhn, H. Bacterial and nonbacterial expression of wild-type and mutant human phospholipid hydroperoxide glutathione peroxidase and purification of the mutant enzyme in the milligram scale (2000), Protein Expr. Purif., 19, 403-410.
Organisms: Homo sapiens
Natural substrates and products: glutathione + lipid hydroperoxide -> glutathione disulfide + lipid + H2O; phospholipid hydroperoxide glutathione peroxidase and 15-lipoxygenase are counterparts in the metabolism of hydroperoxy lipids
Substrates and products: glutathione + dilinoleoyl phosphatidylcholine hydroperoxide -> ?
Metals and ions: Se (enzyme contains a selenocysteine residue at the active site)
kcat: mutant compared to wild-type enzyme
Specific activity: mutant compared to wild-type enzyme
Variants: SeC46C (expression of mutant in Escherichia coli as His-tagged fusion protein and in baculovirus/insect cell system, site directed mutagenesis to avoid recognition problems of selenocysteine encoded by TGA stop codon in the expression systems, mutant has reduced specific acitvity)
pH optimum: 7.4 (assay at)
Temperature optimum: 37 °C (assay at)
Cloning: expression of wild-type enzyme and SeC46C mutant in baculovirus/insect cell system and expression of mutant SeC46C as His-tagged fusion protein in Escherichia coli
Purification: large-scale, wild-type and mutant SeC46C from baculovirus/insect cell expression system and mutant SeC46C from expression in Escherichia coli as His-tagged fusion protein

Roveri, A.; Maiorino, M.; Nisii, C.; Ursini, F. Purification and characterization of phospholipid hydroperoxide glutathione peroxidase from rat testis mitochondrial membranes (1994), Biochim. Biophys. Acta, 1208, 211-221.
Organisms: Rattus norvegicus
Natural substrates and products: glutathione + lipid hydroperoxide -> glutathione disulfide + lipid + H2O; controlled by gonadotropin
Substrates and products: glutathione + cumene hydroperoxide -> ?; glutathione + H2O2 -> ?; glutathione + L-alpha-phosphatidylcholine hydroperoxide -> ?; glutathione + LDL hydroperoxides -> ?; glutathione + lipid hydroperoxide -> glutathione disulfide + lipid + H2O (dithiothreitol and dithioerythritol are 3fold more active than glutathione, while 2-mercaptoethanol and L-cysteine show 50% and 20% of the activity with glutathione as reductants, respectively); glutathione + tert-butyl hydroperoxide -> ?
Metals and ions: Se
Specific activity: specific activity of cytosolic and mitochondrial enzymes with several hydroperoxide substrates and reducing agents; 109900 µmol/min/mg (purified enzyme from cytosol); 146300 µmol/min/mg (purified enzyme from mitochondria)
Localisation: cytosol; mitochondrion
Source tissue: testis (strongly linked to mitochondria of cells undergoing differentiation to spermatozoa, under gonadotropin control)
Subunits: monomer (1 * 22000, SDS-PAGE); cytosolic enzyme shows also a minor component in SDS-PAGE at higher molecular weight, which is not further characterized
Molecular weight: 22000 Da (gel filtration)
pH optimum: 7.5 (assay at)
Temperature optimum: 37 °C (assay at)
Stability: presence of thiol, e.g. 2-mercaptoethanol, during purification is necessary for stabilization
Purification: from cytosol and mitochondria

Sattler, W.; Maiorino, M.; Stocker, R. Reduction of HDL- and LDL-associated cholesterylester and phospholipid hydroperoxides by phospholipid hydroperoxide glutathione peroxidase and ebselen (PZ 51) (1994), Arch. Biochem. Biophys., 309, 214-221.
Organisms: Sus scrofa
Substrates and products: glutathione + cholesterol hydroperoxides -> ?; glutathione + lipid hydroperoxide -> glutathione disulfide + lipid + H2O (reduces hydroperoxides of phosphatidylcholine and cholesteryllinolate alone or associated to oxidized LDL and oxidized HDL); glutathione + phospholipid hydroperoxides -> ?
Specific activity: reduction of hydroperoxides of phosphatidylcholine and cholesteryllinolate associated to oxidized LDL and oxidized HDL
Source tissue: heart
pH optimum: 7.4 (assay at)
Temperature optimum: 37 °C (assay at)

Maiorino, M.; Roche, C.; Kiess, M.; Koenig, K.; Gawlik, D.; Matthes, M.; Naldini, E.; Pierce, R.; Flohe, L. A selenium-containing phospholipid-hydroperoxide glutathione peroxidase in Schistosoma mansoni (1996), Eur. J. Biochem., 238, 838-844.
Organisms: Schistosoma mansoni
Protein: blood fluke, parasite platyhelminth
Substrates and products: glutathione + cumene hydroperoxide -> ?; glutathione + H2O2 -> ?; glutathione + L-alpha-phosphatidylcholine hydroperoxide -> ?; glutathione + lipid hydroperoxide -> glutathione disulfide + lipid + H2O
Metals and ions: Se
Inhibitors (-): iodoacetate
Specific activity: 0.032 µmol/min/mg; 90 µmol/min/mg (partially purified enzyme)
Localisation: cytosol
Subunits: monomer (1 * 20000, SDS-PAGE)
Molecular weight: 20000 Da (gel filtration)
Purification: partially

Nomura, K.; Imai, H.; Koumura, T.; Kobayashi, T.; Nakagawa, Y. Mitochondrial phospholipid hydroperoxide glutathione peroxidase inhibits the release of cytochrome c from mitochondria by suppressing the peroxidation of cardiolipin in hypoglycaemia-induced apoptosis (2000), Biochem. J., 351, 183-193.
Organisms: Rattus norvegicus
Natural substrates and products: glutathione + lipid hydroperoxide -> glutathione disulfide + lipid + H2O; mitochondrial enzyme inhibits the release of cytochrome c from mitochondria by suppressing the peroxidation of cardiolipin in hypoglycaemia-induced apoptosis
Substrates and products: glutathione + cardiolipin -> ?; glutathione + tert-butyl hydroperoxide -> ?
Localisation: mitochondrion
Source tissue: leukemia cell (basophil leucemia cell line S1 wild-type cell line and (RBL)2H3 cell line overexpressing mitochondrial phospholipid hydroperoxide glutathione peroxidase)
Variants: (RBL)2H3 cell line stably overexpressing mitochondrial phospholipid hydroperoxide glutathione peroxidase from transfected expression plasmid
Cloning: expression vector encoding mitochondrial enzyme for overexpression in (RBL)2H3 cell line

Foresta, C.; Flohe, L.; Garolla, A.; Roveri, A.; Ursini, F.; Maiorino, M. Male fertility is linked to the selenoprotein phospholipid hydroperoxide glutathione peroxidase (2002), Biol. Reprod., 67, 967-971.
Organisms: Homo sapiens
Natural substrates and products: the enzyme appears to be indispensable for structural integrity of spermatozoa and to codetermine sperm motility and viability
Metals and ions: selenium (selenoprotein)
Source tissue: sperm (enzyme is transformed to an oxidatively inactivated protein in mature sperm, where it is a major constituent of the mitochondrial capsule in the midpiece); spermatid (enzyme is expressed as active peroxidase)
Application: analysis (because the content of enzyme, irrespective of the cause of alteration, is correlated with fertility-related parameters, PHGPx can be considered a predictive measure for fertilization capacity)
Names used: PHGPX; phospholipid hydroperoxide glutathione peroxidase

Nagdas, S.K.; Winfrey, V.P.; Olson, G.E. Tyrosine phosphorylation generates multiple isoforms of the mitochondrial capsule protein, phospholipid hydroperoxide glutathione peroxidase (PHGPx), during hamster sperm capacitation (2005), Biol. Reprod., 72, 164-171.
Organisms: Mesocricetus auratus
Natural substrates and products: tyrosine phosphorylation of the enzyme may represent an important event in the signaling cascade associated with capacitation that may impact the regulation of hyperactivation of sperm motility and/or mitochondrial function
Localisation: mitochondrion
Source tissue: sperm (mitochondrial capsule)
Post-translational modification: phosphoprotein (tyrosine phosphorylation generates multiple isoforms of the mitochondrial capsule protein during sperm capacitation)

Herbette, S.; Lenne, C.; Leblanc, N.; Julien, J.L.; Drevet, J.R.; Roeckel-Drevet, P. Two GPX-like proteins from Lycopersicon esculentum and Helianthus annuus are antioxidant enzymes with phospholipid hydroperoxide glutathione peroxidase and thioredoxin peroxidase activities (2002), Eur. J. Biochem., 269, 2414-2420.
Organisms: Solanum lycopersicum
Substrates and products: GSH + cumene hydroperoxide -> GSSG + ?; GSH + linoleic acid hydroperoxide -> GSSG + ?; GSH + phosphatidylcholine dilinoleoyl hydroperoxide -> GSSG + ?; GSH + tert-butyl hydroperoxide -> GSSG + ?; the enzyme shows phospholipid hydroperoxide glutathione peroxidase activity and thioredoxin peroxidase activity. Thioredoxin peroxidase activity is higher than phospholipid hydroperoxidase activity in terms of efficiency and substrate affinities. No activity with glutathione + H2O2
KM: 0.0121 mM for phosphatidylcholine dilinoleoyl hydroperoxide; 0.0249 mM for phosphatidylcholine dilinoleoyl hydroperoxide; 0.0393 mM for linoleic acid hydroperoxide; 0.0827 mM for linoleic acid hydroperoxide; 0.0953 mM for tert-butyl hydroperoxide; 0.119 mM for cumene hydroperoxide; 0.128 mM for tert-butyl hydroperoxide; 608 mM for cumene hydroperoxide
Cloning: expression in Escherichia coli
Names used: GPXhs2; GPXle1

Maiorino, M.; Mauri, P.; Roveri, A.; Benazzi, L.; Toppo, S.; Bosello, V.; Ursini, F. Primary structure of the nuclear forms of phospholipid hydroperoxide glutathione peroxidase (PHGPx) in rat spermatozoa (2005), FEBS Lett., 579, 667-670.
Organisms: Rattus norvegicus
Metals and ions: selenium (selenoprotein)
Source tissue: spermatozoon
Subunits: x * 20000, cytosolic enzyme form, SDS-PAGE; x * 25900, truncated form of nuclear enzyme, lacking the basic nuclear localization signal, SDS-PAGE
Molecular weight: 20000 Da (x * 20000, cytosolic enzyme form, SDS-PAGE); 25900 Da (x * 25900, truncated form of nuclear enzyme, lacking the basic nuclear localization signal, SDS-PAGE)
Names used: PHGPX; phospholipid hydroperoxide glutathione peroxidase

Tramer, F.; Caponecchia, L.; Sgro, P.; Martinelli, M.; Sandri, G.; Panfili, E.; Lenzi, A.; Gandini, L. Native specific activity of glutathione peroxidase (GPx-1), phospholipid hydroperoxide glutathione peroxidase (PHGPx) and glutathione reductase (GR)does not differ between normo- and hypomotile human sperm samples (2004), Int. J. Androl., 27, 88-93.
Organisms: Homo sapiens
Source tissue: spermatozoon (activity does not differ between normo- and hypomotile human sperm samples)
Names used: PHGPX; phospholipid hydroperoxide glutathione peroxidase

Utomo, A.; Jiang, X.; Furuta, S.; Yun, J.; Levin, D.S.; Wang, Y.C.; Desai, K.V.; Green, J.E.; Chen, P.L.; Lee, W.H. Identification of a novel putative non-selenocysteine containing phospholipid hydroperoxide glutathione peroxidase (NPGPx) essential for alleviating oxidative stress generated from polyunsaturated fatty acids in breast cancer cells (2004), J. Biol. Chem., 279, 43522-43529.
Organisms: Homo sapiens
Natural substrates and products: the enzyme plays an essential role in breast cancer cells in alleviating oxidative stress generated from polyunsaturated fatty acid metabolism
Localisation: cytoplasm
Source tissue: breast cancer cell; fat pad; kidney; liver; lung; mammary gland (expression level may vary during mammary gland development); testis; white adipose tissue
Names used: non-selenocysteine PHGPx; NPGPx

Li, D.; Blasevich, F.; Theopold, U.; Schmidt, O. Possible function of two insect phospholipid-hydroperoxide glutathione peroxidases (2003), J. Insect Physiol., 49, 1-9.
Organisms: Drosophila melanogaster, Venturia canescens
Natural substrates and products: in addition to a structural role, PHGPx may also be involved in the non-enzymatic protection of sperm surface against detrimental effects caused by accumulation of modified lipids [Drosophila melanogaster]; the enzyme is not enzymatically active but may be able to interact with modified phospholipids on the membrane, thereby masking or removing potentially damaging lipids from the surface of the parasitpoids eggs [Venturia canescens]
Substrates and products: GSH + cumene hydroperoxide -> GSSG + ? [Drosophila melanogaster]; GSH + H2O2 -> GSSG + ? (about 50% of the activity with cumene hydroperoxide) [Drosophila melanogaster]; GSH + tert-butyl hydroperoxide -> GSSG + ? (about 80% of the activity with cumene hydroperoxide) [Drosophila melanogaster]
Cloning: expression in Escherichia coli [Drosophila melanogaster, Venturia canescens]
Names used: DMPHGPx [Drosophila melanogaster]; PHGPX [Drosophila melanogaster, Venturia canescens]; phospholipid-hydroperoxide glutathione peroxidase [Drosophila melanogaster, Venturia canescens]; VcPHGPx [Venturia canescens]